A glycan

Properties:
Mass: 1534.4
Composition: (Gal)2 (GalNAc)1 (GlcNAc)2 (Neu5Ac)2

The glycan described above: (Gal)2 (GalNAc)1 (GlcNAc)2 (Neu5Ac)2
KEGG glycan G04842

Cross-references:
CCSD
GlyTouCan: G70590VH
JCGGDB: JCGG-STR011241
